Organism: Homo sapiens
Source: PhosphoSitePlus regulatory sites

Modified sites with a known effect (3):
- K205 sumoylation: KGRRNRFkWGPASQQ | process: transcription, inhibited | PMID 30143652
- S249 phosphorylation: IQRGVSPsQAQGLGS | function: molecular association, regulation | process: transcription, induced | other binding: DNA (induced) | note: Regulates gluconeogenesis | PMID 24821553
- K273 sumoylation: NWFANRRkEEAFRHK | process: transcription, inhibited | PMID 30143652

Protein: HNF1A (HNF1 homeobox A)
Protein type: DNA-binding; Transcription factor; UBIQUITIN LIGASE
UniProt: P20823
